Relations of Homo sapiens PRR11 in Comparative Toxicogenomics Database, through Pathway Commons
Pathway Commons computed the links between genes from records about chemicals. Many just mean that two genes share a chemical or a treatment in the cited papers.

PRR11 is affected by 2-palmitoylglycerol [PMID 37199045]; CGP 52608 [PMID 28238834]; Dasatinib [PMID 20579391]; FR900359 [PMID 37730182]; Lactic Acid [PMID 30851411]; N(alpha)-methyl-L-tryptophan [PMID 31054353]; N-Nitrosopyrrolidine [PMID 32234424]; N-methyl-4-phenylpyridinium [PMID 24810058]; O-methyleugenol [PMID 32234424]; Zinc deficiency [PMID 22171008]; acrylamide [PMID 32763439]; aflatoxin B1 [PMID 32234424]; all-trans-retinoic acid [PMID 33167477]; antimycin A [PMID 33512557]; aristolochic acid A [PMID 33212167]; azoxystrobin [PMID 33512557]; benzo[a]pyrene [PMID 20064835]; benzo[a]pyrene diol epoxide I [PMID 20382639]; bis(2-chloroethyl) sulfide [PMID 25102026]; bisphenol A [PMID 29275510]; cadmium atom [PMID 24376830, 35301059]; caffeine [PMID 35688186]; calcitriol [PMID 21592394]; cisplatin [PMID 25270620, 27594783]; cobalt dichloride [PMID 19320972].
PRR11 is affected by copper(II) sulfate [PMID 19549813]; coumarin [PMID 35688186]; cyclosporin A [PMID 22147139, 25562108]; deguelin [PMID 33512557]; diallyl trisulfide [PMID 34995734]; doxorubicin [PMID 29803840, 30031762]; fenpyroximate [PMID 33512557]; folic acid [PMID 24657277]; formaldehyde [PMID 23649840]; lead diacetate [PMID 22839698]; lead(0) [PMID 28903495]; leflunomide [PMID 28988120]; lucanthone [PMID 21148553]; methotrexate [PMID 24657277]; methyl methanesulfonate [PMID 23649840, 26011545]; methylmercury chloride [PMID 34089799]; palbociclib [PMID 22869556]; paracetamol [PMID 22230336]; propanal [PMID 26079696]; pyrimidifen [PMID 33512557]; rotenone [PMID 33512557]; sunitinib [PMID 31533062]; tebufenpyrad [PMID 33512557]; testosterone [PMID 21592394]; thifluzamide [PMID 33512557].
PRR11 is affected by triclosan [PMID 30510588]; valproic acid [PMID 28001369]; zinc protoporphyrin [PMID 22839698].
PRR11 is in a complex with RORA.